Pathway: protein lipoylation via endogenous pathway
Organism: Acidithiobacillus ferrooxidans (strain ATCC 23270 / DSM 14882 / CIP 104768 / NCIMB 8455) (Ferrobacillus ferrooxidans (strain ATCC 23270))

Class: Protein modification

Sub-pathway: protein N(6)-(lipoyl)lysine from octanoyl-[acyl-carrier-protein]
Step 2 of 2: Lipoyl synthase, gene lipA (AFE_2570), UniProt B7J7N7, EC 2.8.1.8
  [[Fe-S] cluster scaffold protein carrying a second [4Fe-4S](2+) cluster] + N(6)-octanoyl-L-lysyl-[protein] + 2 oxidized [2Fe-2S]-[ferredoxin] + 2 S-adenosyl-L-methionine + 4 H(+) = [[Fe-S] cluster scaffold protein] + N(6)-[(R)-dihydrolipoyl]-L-lysyl-[protein] + 4 Fe(3+) + 2 hydrogen sulfide + 2 5'-deoxyadenosine + 2 L-methionine + 2 reduced [2Fe-2S]-[ferredoxin] [RHEA:16585]
  Cofactors: [4Fe-4S] cluster
  Location: Cytoplasm
  Function: Catalyzes the radical-mediated insertion of two sulfur atoms into the C-6 and C-8 positions of the octanoyl moiety bound to the lipoyl domains of lipoate-dependent enzymes, thereby converting the octanoylated domains into lipoylated derivatives.
  Evidence for the pathway: by sequence model
